Disease: Non-Hodgkin lymphoma
KEGG disease H02418
Category: Cancer

Non-Hodgkin lymphoma (NHL) is one of the most common hematologic malignancies worldwide. NHL includes malignant tumors of the lymphoid tissues variously resulting from the clonal growth of B cells, T cells and natural killer cells. NHL can be broadly classified based on the type of lymphocyte involved: B lymphocyte (B cell) or T lymphocyte (T cell) and is further classified by other factors, including whether it is aggressive or indolent. Aggressive NHL is fast-growing disease. It mainly includes mantle cell lymphoma, diffuse large B-cell lymphoma, Burkitt's lymphoma, lymphoblastic lymphoma and peripheral T-cell lymphoma. On the other hand, indolent NHL is slow-growing disease. It mainly includes follicular lymphoma, cutaneous T-cell lymphoma, lymphoplasmacytic lymphoma and MALT lymphoma.

## Genes
- RAD54L (RAD54 like)
- RAD54B (RAD54 homolog B)
- CASP10 (caspase 10)
- PRF1 (perforin 1)
- BCL10 (BCL10 immune signaling adaptor)

## Pathways
- Homologous recombination (hsa03440)
- Apoptosis (hsa04210)

## Networks
- Double-strand break repair (nt06506)

## Drugs
- Bendamustine hydrochloride
- Carmustine
- Methotrexate sodium
- Vincristine sulfate
- Doxorubicin hydrochloride
- Bleomycin sulfate
- Rituximab (CD20 positive)
- Plerixafor

## Subgroups
- Chronic lymphocytic leukemia
- Lymphoplasmacytic lymphoma
- Hairy cell leukemia
- Follicular lymphoma
- Mantle cell lymphoma
- Burkitt lymphoma
- Peripheral T cell lymphoma
- B-cell acute lymphoblastic leukemia
- Mycosis fungoides
- Anaplastic large-cell lymphoma
- Diffuse large B-cell lymphoma, not otherwise specified
- Mucosa-associated lymphoid tissue (MALT) lymphoma

## Classification
- Human diseases in ICD-11 classification > 02 Neoplasms > Neoplasms of haematopoietic or lymphoid tissues > 2B33  Malignant haematopoietic neoplasms without further specification
- Pathway-based classification of diseases > Replication, repair and transcription > nt06506  Double-strand break repair

## Cross-references
- ICD-11: 2B33.5
- MeSH: D008228
- OMIM: 605027 137245

## References
- Matsuda M et al. Mutations in the RAD54 recombination gene in primary cancers. Oncogene 18:3427-30 (1999) PMID:10362365 [RAD54L]
- Hiramoto T et al. Mutations of a novel human RAD54 homologue, RAD54B, in primary cancer. Oncogene 18:3422-6 (1999) PMID:10362364 [RAD54B]
- Shin MS et al. Inactivating mutations of CASP10 gene in non-Hodgkin lymphomas. Blood 99:4094-9 (2002) PMID:12010812 [CASP10]
- Clementi R et al. A proportion of patients with lymphoma may harbor mutations of the perforin gene. Blood 105:4424-8 (2005) PMID:15728124 [PRF1]
- Willis TG et al. Bcl10 is involved in t(1;14)(p22;q32) of MALT B cell lymphoma and mutated in multiple tumor types. Cell 96:35-45 (1999) PMID:9989495 [MALT]
